AOAH, acyloxyacyl hydrolase (neutrophil) (Macaca mulatta)

Lipid-related gene in the LIPID MAPS Proteome Database (LMP013797). Gene ID 706291. UniProt F6XGH3.

Alternate names: acyloxyacyl hydrolase (neutrophil);
Map Location: chromosome:3
GO function: acyloxyacyl hydrolase activity (IEA)
GO process: lipopolysaccharide metabolic process (IEA); negative regulation of inflammatory response (IEA)
Domains: Lipase, GDSL; SGNH_hydro-type_esterase_dom; Saposin B; Saposin-like; Saposin-like type B, 2